A molecular map in Homo sapiens.

Interactions:
- vitamin d [Hepatocyte] => active vitamin d [Hepatocyte] (catalysed by CYP2R1 [Hepatocyte], mg2+ [Hepatocyte]; PMID 29480918)
- active vitamin d [Hepatocyte] => active vitamin d (transport)
- mg2+ => mg2+ [Hepatocyte] (transport)
- vitamin c => vitamin c [Hepatocyte]
- vitamin c [Hepatocyte] activates SOD [Hepatocyte]
- vitamin e_oxidised [Hepatocyte] + vitamin c [Hepatocyte] => vitamin e [Hepatocyte] + vitamin c_oxidised [Hepatocyte]
- ros [Hepatocyte] + vitamin c [Hepatocyte] => neutralized [Hepatocyte] + vitamin c_oxidised [Hepatocyte] (tags:consumption=1)
- ros [Hepatocyte] => h2o2 [Hepatocyte] (catalysed by SOD [Hepatocyte] and zn2+ [Hepatocyte] and mn2+ [Hepatocyte]; tags:consumption=1)
- h2o2 [Hepatocyte] => h2o [Hepatocyte] (catalysed by GPX [Hepatocyte] and se2+ [Hepatocyte])
- vitamin c_oxidised [Hepatocyte] + glutathione [Hepatocyte] => vitamin c [Hepatocyte] + glutathione disulfide [Hepatocyte]
- glutathione disulfide [Hepatocyte] + nadh [Hepatocyte] => glutathione [Hepatocyte] + nad+ [Hepatocyte] (catalysed by fad [Hepatocyte])
- glutathione [Hepatocyte] => glutathione disulfide [Hepatocyte] (catalysed by GPX [Hepatocyte] and se2+ [Hepatocyte])
- ros [Hepatocyte] + vitamin e [Hepatocyte] => neutralized [Hepatocyte] + vitamin e_oxidised [Hepatocyte] (tags:consumption=5)
- vitamin e [Hepatocyte] => vitamin e (transport)
- vitamin e => vitamin e [Hepatocyte] (transport)
- folic acid [Hepatocyte] => dhf [Hepatocyte] (catalysed by DHFR [Hepatocyte]; PMID 34207319)
- dhf [Hepatocyte] => thf [Hepatocyte] (catalysed by DHFR [Hepatocyte]; PMID 34207319)
- thf [Hepatocyte] => 5-mthf [Hepatocyte] (several steps)
- homocystein [Hepatocyte] + 5-mthf [Hepatocyte] => methionine [Hepatocyte] + thf [Hepatocyte] (catalysed by vitamin b12 [Hepatocyte]; tags:consumption=1)
- methionine [Hepatocyte] => homocystein [Hepatocyte]
- homocystein [Hepatocyte] + serine [Hepatocyte] => cystathionin [Hepatocyte] (catalysed by plp [Hepatocyte] and CBS [Hepatocyte])
- cystathionin [Hepatocyte] => cysteine [Hepatocyte] (catalysed by plp [Hepatocyte])
- cysteine [Hepatocyte] => glutathione [Hepatocyte]
- vitamin b6 [Hepatocyte] + atp [Hepatocyte] => plp [Hepatocyte]
- vitamin b2 [Hepatocyte] => fmn [Hepatocyte] (catalysed by RFK [Hepatocyte])
- fmn [Hepatocyte] => fad [Hepatocyte]
- vitamin d [Hepatocyte] => vitamin d (transport)
- vitamin d => vitamin d [Hepatocyte] (transport)
- vitamin b1 [Hepatocyte] => tpp [Hepatocyte]
- vitamin b1 [Hepatocyte] => vitamin b1 (transport)
- vitamin b1 => vitamin b1 [Hepatocyte] (transport)
- folic acid => folic acid [Hepatocyte] (transport)
- folic acid [Hepatocyte] => folic acid (transport)
- vitamin a => vitamin a [Hepatocyte] (transport)
- vitamin a [Hepatocyte] => vitamin a (transport)
- vitamin b6 => vitamin b6 [Hepatocyte] (transport)
- vitamin b6 [Hepatocyte] => vitamin b6 (transport)
- vitamin b12 => vitamin b12 [Hepatocyte] (transport)
- vitamin b12 [Hepatocyte] => vitamin b12 (transport)
- vitamin b7 => vitamin b7 [Hepatocyte] (transport)
- vitamin b7 [Hepatocyte] => vitamin b7 (transport)
- vitamin b2 [Hepatocyte] => vitamin b2 (transport)
- vitamin b2 => vitamin b2 [Hepatocyte] (transport)

Genes: CYP2R1, SOD1, DHFR, CBS, RFK

Small molecules and drugs: vitamin d, mg2+, active vitamin d, vitamin b1, tpp, ros, h2o2, h2o, se2+, zn2+, mn2+, vitamin c, thf, dhf, folic acid, 5-mthf, vitamin b6, atp, methionine, plp, vitamin b12, serine, cystathionin, homocystein, cysteine, glutathione, vitamin e_oxidised, vitamin c_oxidised, glutathione disulfide, fad, fmn, vitamin b2, vitamin a, nad+, nadh, vitamin b7, vitamin e

Map: Vitamins and Trace Elements
Rostock disease maps (immune cells, liver, lysosome).